Relations of Homo sapiens GANC in HumanCyc, through Pathway Commons
These relations were computed from reaction records, so a cited paper may support only one of the underlying steps.

GANC catalyses a step that follows the step catalysed by AMY1A; AMY1B; AMY1C; AMY2A.
GANC catalyses a step that precedes the step catalysed by ADPGK; B4GALT1 [PMID 11947697]; B4GALT2 [PMID 9405390]; GCK [PMID 8325892]; H6PD [PMID 19804362]; HK1 [PMID 1637300, 7018580, 12370436]; HK2 [PMID 2177945, 7018580, 12370436, 21177945]; HK3 [PMID 7018580, 12370436, 21072205]; HKDC1 [PMID 7018580, 12370436]; LALBA [PMID 11947697].
GANC controls consumption of alpha-D-Glcp-(1->4)-alpha-D-Glcp-(1->4)-D-Glcp; maltose [PMID 7018580, 12370436].
GANC controls production of D-glucopyranose [PMID 7018580, 12370436]; maltose [PMID 12370436].